HK1
Type: protein
Organism: Homo sapiens
Identifier: P19367
Protein name: Hexokinase-1

Curated causal relations that act on it:
AKT (protein family: AKT1, AKT2, AKT3) up-regulates HK1 by binding.
  Evidence (PMID 16892082; Homo sapiens): The glucose dependence of the antiapoptotic effects of growth factors and akt plus a strong correlation between akt-regulated mitochondrial hexokinase association and apoptotic susceptibility suggest a major role for hexokinases in these effects.

AKT1 (RAC-alpha serine/threonine-protein kinase) up-regulates HK1 by binding.
  Evidence (PMID 16892082; Homo sapiens): The glucose dependence of the antiapoptotic effects of growth factors and akt plus a strong correlation between akt-regulated mitochondrial hexokinase association and apoptotic susceptibility suggest a major role for hexokinases in these effects.

SRC (Proto-oncogene tyrosine-protein kinase Src) up-regulates the activity of HK1 by phosphorylation at Tyr732 (YDRLVDEySLNAGKQ).
  Evidence (PMID 28054552; Homo sapiens, HEK-293T cell): Mechanistically, c-Src phosphorylation of HK1 at Tyr732 robustly decreases its Km and increases its Vmax by disrupting its dimer formation.

ULK1 (Serine/threonine-protein kinase ULK1) up-regulates the activity of HK1 by phosphorylation at Ser124 (NIVHGSGsQLFDHVA), Ser364 (TRLGVEPsDDDCVSV).
  Evidence (PMID 27153534; Homo sapiens, HEK-293 cell; done): Here, we demonstrate that, during deprivation of amino acid and growth factors, ULK1/2 directly phosphorylate key glycolytic enzymes including hexokinase (HK), phosphofructokinase 1 (PFK1), enolase 1 (ENO1), and the gluconeogenic enzyme fructose-1,6-bisphosphatase (FBP1).Phosphorylation of these enzymes leads to enhanced HK activity to sustain glucose uptake but reduced activity of FBP1 to block the gluconeogenic route and reduced activity of PFK1 and ENO1 to moderate drop of glucose-6-phosphate and to repartition more carbon flux to pentose phosphate pathway (PPP), maintaining cellular energy and redox homeostasis at cellular and organismal levels.Similar results were also obtained using ULK2 as the kinase (data not shown).

ULK2 (Serine/threonine-protein kinase ULK2) up-regulates the activity of HK1 by phosphorylation at Ser364 (TRLGVEPsDDDCVSV), Ser124 (NIVHGSGsQLFDHVA).
  Evidence (PMID 27153534; Homo sapiens, HEK-293 cell; done): Here, we demonstrate that, during deprivation of amino acid and growth factors, ULK1/2 directly phosphorylate key glycolytic enzymes including hexokinase (HK), phosphofructokinase 1 (PFK1), enolase 1 (ENO1), and the gluconeogenic enzyme fructose-1,6-bisphosphatase (FBP1).Phosphorylation of these enzymes leads to enhanced HK activity to sustain glucose uptake but reduced activity of FBP1 to block the gluconeogenic route and reduced activity of PFK1 and ENO1 to moderate drop of glucose-6-phosphate and to repartition more carbon flux to pentose phosphate pathway (PPP), maintaining cellular energy and redox homeostasis at cellular and organismal levels.Similar results were also obtained using ULK2 as the kinase (data not shown).

HIF-1 complex (complex: ARNT, HIF1A) increases the expression of HK1 by transcriptional regulation.
  Evidence (PMID 27692180; Homo sapiens): HIF-1 promotes glycolysis by transcriptionally upregulating GLUT1, GLUT3, HK1, and HK2. HIF-1 also suppresses oxidative phosphorylation by the upregulation of gene expression of BNIP3, BNIP3L, LDHA, and PDK1. In addition, HIF-1 can inhibit apoptosis by suppressing the expression of BID.

SRC (Proto-oncogene tyrosine-protein kinase Src) down-regulates the activity of HK1 by phosphorylation at Tyr732 (YDRLVDEySLNAGKQ).
  Evidence (PMID 28054552; Homo sapiens): Mechanistically, c-Src phosphorylation of HK1 at Tyr732 robustly decreases its K m and increases its V max by disrupting its dimer formation. Mechanistically, c-Src-mediated Y732 phosphorylation disrupts HK1 dimer formation, alters its enzyme kinetics and eventually enhances enzymatic activity ( ).